Causal activity model. Organism: Danio rerio.

1. activity of rnf2 [PMID 34768802]
   is causally upstream of or within cardiac conduction system development [PMID 34768802]
2. activity of rnf2 [PMID 34768802]
   is causally upstream of or within regulation of cardiac myofibril assembly [PMID 34768802]
Other statements:
- molecular_function
- regulation of cardiac myofibril assembly
- rnf2

Gene products: rnf2

Model: Regulation of cardiac myofibril assembly enabled by rnf2 Drer